Reaction: Phosphatidylethanolamine (homo sapiens, C18:0, C20:4) cytosol (MNXM148426) + L-serine (MNXM737787) = Phosphatidylserine (homo sapiens, C18:0, C20:4) cytosol (MNXM148434) + ethanolamine (MNXM218)
Not balanced or not checked.

The same reaction in each source database:
- BiGG: Ethanolamine + Phosphatidylserine (homo sapiens, C18:0, C20:4) cytosol = L-Serine + Phosphatidylethanolamine (homo sapiens, C18:0, C20:4) cytosol

Names: PSSA2 hs 18 0 20 4

Source identifiers: BiGG PSSA2_hs_18_0_20_4
MetaNetX MNXR103300
